ATRX: pathway-derived functional interactions
Reactome functional interaction network. Organism: Homo sapiens.

- ATRX acts on [activation, same complex, shared input] ACD, H3-3A, H3-4, H4C1, POT1, TERF1, TERF2, TERF2IP, TINF2.
- ATRX inhibits (-) [inhibition] POLR2A, POLR2B, POLR2C, POLR2D, POLR2E, POLR2F, POLR2G, POLR2H, POLR2I, POLR2J, POLR2K, POLR2L.
- ATRX is acted on by [expression control] E2F4, SRF.
- ATRX is functionally linked, without direction, to [same complex, shared input] DAXX.